Thapsigargin
Rattus norvegicus, Comparative Toxicogenomics Database, MeSH D019284

Thapsigargin results in increased expression of protein:
- Aacs, Aars1, Abcc8, Abcf3, Abhd16a, Abr, Acaca, Acat2, Acly, Aco1, Acot2, Acsl5, Actr1a, Aldh3a2, Aldh7a1, Aldoa, Anxa5, Apeh, App, Araf, Arcn1, Arf3, Arf4, Arfgap3, Arfip1, Arhgdia, Armcx3, Atp1a1, Atp2a2, Btbd8, Bysl, Calr, Cat, Cbr1, Cc2d1a, Ccdc47, Cdk5rap3, Chga, Chgb, Chkb, Ciapin1, Clip2, Cmbl, Cndp2, Cntfr, Copb2, Copg1, Cr1l, Creld2, Crmp1, Ctbs, Ctps2, Cttn, Cyb5b, Cyp51, Ddost, Ddx21, Dhcr24, Dhcr7, Dhx36, Dnajb11, Dync1h1, Eef1a1, Eef1a2, Eef2, Eif1a, Eif3b, Eif3d, Eif3i, Eif4a2, Eif4e, Eif5, Eno1, Eogt, Esd, Esrp1, Esyt1, Etf1, Faah, Fads1, Fads2, Fam3c, Fasn, Fdps, Fn1, Fyb1, G6pd, Galnt7, Gapdh, Gars1, Gc, Gck, Gclc, Gde1, Gdi1, Gdi2, Get3, Gfpt1, Ggt7, Gnai3, Gnas, Gnb1, Gpd1, Gpi, Gpx4, Gsn, Hacl1, Hagh, Hdlbp, Hmgcr, Hmgcs1, Hsd17b12, Hsd3b7, Hspa8, Hyou1, Ide, Impa1, Impdh1, Ins1, Isyna1, Kif1a, Kpnb1, Lap3, Ldlr, Lgals9, Lman1, Lmf2, Lonp2, Lrrc59, Lsr, Ltv1, Man2a1, Map1b, Mcts1, Mdh1, Me1, Mthfd1, Mvd, Myo1c, Myo1d, Nampt, Necap2, Nme2, Nmt1, Nob1, Nolc1, Nploc4, Nrdc, Nsf, Nt5c3b (PMID 35544339)
- Oat, Ola1, Os9, P4hb, Paics, Pak2, Palld, Park7, Pdhb, Pdia3, Pdia4, Pdia6, Pfkl, Pfkm, Pfkp, Pfn1, Pgd, Pgk1, Phf10, Phyhipl, Pitpnb, Pklr, Pkm, Plaa, Pld3, Por, Ppib, Ppp2r2a, Ppp2r2d, Prdx2, Preb, Prep, Prepl, Prnp, Prps1, Prrc1, Psph, Pter, Ptges3, Ptpn6, Rab1a, Rab2a, Rab6a, Rack1, Rars1, Rer1, Rheb, Rpl10, Rpl11, Rpl23, Rpl32, Rpl35a, Rpl5, Rpl6, Rpl9, Rplp0, Rpn1, Rpn2, Rps15a, Rps2, Rps23, Rps3, Rps8, Sacm1l, Sar1b, Saraf, Sars1, Scg2, Scg3, Scyl1, Sec11c, Sec13, Sec31a, Sec61a1, Sel1l, Septin11, Sgsm3, Slc3a2, Slc7a5, Snd1, Sqle, Srp54a, Srprb, Ssr1, Ssr3, Ssr4, Stat3, Strap, Syt5, Tars1, Tfrc, Tgoln2, Tm9sf4, Tmed10, Tmed2, Tmed7, Tmed9, Tmem120a, Tpmt, Tpp2, Tpt1, Traf6, Twf1, Txnl1, Txnrd1, Uba1, Uba5, Ube2z, Ubxn4, Uchl1, Ufd1, Ufl1, Uggt1, Uso1, Vars1, Vcp, Vcpip1, Vgf, Wars1, Wdr1, Xpnpep1, Yif1b, Yipf5, Zfp622 (PMID 35544339)
- Atf4, Vegfa (PMID 28844859)
- Bcl2l1, Pla2g6 (PMID 25762722)
- Canx, Ero1a (PMID 28315715)
- Atf6 (PMID 18477628)
- Bax (PMID 35028790)
- Capn1 (PMID 28347754)
- Ccl3 (PMID 20830808)
- Ddit3 (PMID 16338971)
- Ern1 (PMID 23885834)
- Hsp90b1 (PMID 17416481)
- Hspa5 (PMID 16236328)
- Slc8a1 (PMID 19244478)

Thapsigargin results in decreased expression of protein:
- Actn1, Actn4, Add3, Aip, Ak2, Aldh1a1, Ank3, Ankh, Anxa1, Anxa4, Arhgap17, Arsb, Atp2b1, Atp5f1c, Atp5f1e, Atp6ap2, Atp6v0a1, Atp8b1, Bcam, Bin1, Brix1, C12h12orf43, Cacna2d1, Calu, Capzb, Ccdc61, Cd2ap, Cdc73, Cfl1, Chid1, Clpb, Cltb, Coro1b, mt-Co2, Cox4i1, Cox5b, Cox6c, Cpox, Cpsf7, Crnkl1, Csrp2, Cstb, Ctbp1, Ctnnbl1, Ctsb, Cwc15, Cyb5r1, Czib, Dck, Dcx, Decr1, Dek, Dlst, Dnmt3a, Dpysl3, Dpysl5, Eef1d, Eif4h, Elavl1, Eps8, Erap1, Erlin2, Exoc6, Fam234b, Fen1, Fmr1, Fnbp1l, Fubp1, Gipc2, Glg1, Gls, Glul, Glyr1, Gnao1, Golga5, Golim4, Gpd2, Grpel1, Gstm7, Gtf2i, H1f0, H1f1, H1f4, H4C2, Hadh, Hgs, Hmgcl, Hmgn5b, Hnrnpa2b1, Hnrnpc, Hnrnpk, Hnrnpm, Hnrnpu, Hspd1, Huwe1, Ilf3, Ina, Itpr1, Khsrp, Kifc1, Klc4, Krt18, Krt8, Lamp1, Lasp1, Letm1, Lig1, Lima1, Lmna, Lmnb1, Lrpap1, Lyar, Maged1, Mapre2, Mapt, Marcks, Mbnl2, Mlxipl, Mprip, Mtdh, Muc13, Myl12b, Myo1e, Nae1, Nasp, Ncdn, Ndrg1, Nptn, Nptxr, Nucb2, Nudt3, Nudt4, Nup210, Nup62, Ocrl, Ogdhl, Otub1, Parp1, Pax6, Pc, Pdap1, Pdcl3, Pdlim7, Pds5a, Pds5b, Pfdn2, Pfkfb2, Pgrmc1, Phb2, Pigs (PMID 35544339)
- Plbd2, Plec, Polb, Ppp1r9a, Ppp1r9b, Prkaca, Prkar2a, Prkar2b, Prkca, Prpf19, Prph, Psap, Psip1, Psmc1, Ptbp1, Ptdss1, Ptk2b, Ptms, Ptpn1, Ptprn2, Rab3b, Rbfox2, Rbm4b, Rbmx, Rcn2, Recql, Rock1, Rragb, Rtcb, Sarnp, Sdcbp, Sdhb, Sfr1, Skp1, Slc25a4, Smarca4, Smarce1, Smc1a, Smndc1, Smpd3, Snrpb, Snx5, Sp110, Sphkap, Sptan1, Src, Srsf9, Stip1, Stmn1, Stx1a, Sumo1, Suox, Sv2a, Syncrip, Synpo2, Tbca, Tfip11, Tmem209, Tmlhe, Tmpo, Top2a, Tpm3, Tpr, Trmt10c, Ube2i, Ubtf, Ubxn1, Unc45a, Uqcrc1, Uqcrc2, Vac14, Vat1, Vcl, Vps29, Wbp11, Xpo1, Yme1l1, Ythdc1, Ywhae, Ywhah, Zc3h18 (PMID 35544339)
- Bcl2 (PMID 35028790)
- Hgf (PMID 28844859)
- Il6st (PMID 19285962)

Thapsigargin results in increased expression of mRNA:
- Atp2a2, Slc8a1, Trpc3 (PMID 19244478)
- Ddit3, Hspa5 (PMID 16338971)
- Dnajb9, Fgf21 (PMID 23123503)
- Eif2s1, Vegfa (PMID 28844859)
- Per1, Per2 (PMID 12729908)
- Atf3 (PMID 22641616)
- Ccl3 (PMID 20830808)
- Ppp1r15a (PMID 9878749)

Thapsigargin results in increased phosphorylation of protein:
- Mapk1, Mapk3, Mapk8, Mapk9 (PMID 21147958)
- Akt1 (PMID 25398788)
- Eif2a (PMID 19285962)
- Eif2ak3 (PMID 29653943)
- Eif2s1 (PMID 16324875)
- Ern1 (PMID 24638036)

Thapsigargin results in decreased expression of mRNA:
- Ccl2, Egr2, Mpz, Sox10 (PMID 20830808)
- Sp1, Tgfb1 (PMID 25398788)
- Hgf (PMID 28844859)

Thapsigargin affects the localization of protein:
- Gabbr1, Gabbr2 (PMID 24668805)
- Hnrnpa1 (PMID 23106379)
- Stim1 (PMID 18342630)
- Xbp1 (PMID 16338971)

Thapsigargin results in increased cleavage of protein:
- Atf6 (PMID 24638036)
- Casp3 (PMID 16338971)
- Srebf1 (PMID 25398788)

Thapsigargin results in increased activity of protein:
- Casp12 (PMID 18477628)
- Casp3 (PMID 19028522)
- Pla2g6 (PMID 17885217)

Thapsigargin results in increased secretion of protein:
- Fgf21 (PMID 23123503)
- Ins1 (PMID 23530660)

Thapsigargin results in decreased expression of protein modified form:
- Akt1 (PMID 16338971)

Thapsigargin results in decreased activity of protein:
- Atp2a2 (PMID 17287366)

Thapsigargin affects the splicing of mRNA:
- Bcl2l1 (PMID 25762722)

Thapsigargin results in increased cleavage of protein alternative form:
- Casp12 (PMID 16338971)

Thapsigargin results in increased acetylation of protein:
- Eif2ak3 (PMID 29653943)

Thapsigargin results in increased expression of:
- Hspa5 (PMID 22425709)

Thapsigargin results in increased splicing of mRNA:
- Xbp1 (PMID 18477628)

Interactions in context:
- 2-(4-morpholinyl)-8-phenyl-4H-1-benzopyran-4-one inhibits the reaction [Thapsigargin results in increased phosphorylation of AKT1 protein] (PMID 25398788)
- Wortmannin inhibits the reaction [Thapsigargin results in increased phosphorylation of AKT1 protein] (PMID 25398788)
- 4-phenylbutyric acid inhibits the reaction [Thapsigargin results in increased expression of ATF4 protein] (PMID 28844859)
- salubrinal promotes the reaction [Thapsigargin results in increased expression of ATF4 protein] (PMID 28844859)
- Tetradecanoylphorbol Acetate inhibits the reaction [Thapsigargin results in increased expression of ATP2A2 mRNA] (PMID 19244478)
- [Thapsigargin results in decreased activity of ATP2A2 protein] which results in decreased transport of Calcium (PMID 19244478)
- Thapsigargin results in increased expression of and results in decreased activity of ATP2A2 protein (PMID 19244478)
- shikonin inhibits the reaction [Thapsigargin results in increased expression of BAX protein] (PMID 35028790)
- [Thapsigargin co-treated with dapagliflozin] inhibits the reaction [IL1B protein results in increased expression of BAX protein] (PMID 37741535)
- shikonin inhibits the reaction [Thapsigargin results in decreased expression of BCL2 protein] (PMID 35028790)
- 6-(bromomethylene)tetrahydro-3-(1-naphthaleneyl)-2H-pyran-2-one inhibits the reaction [Thapsigargin affects the splicing of BCL2L1 mRNA] (PMID 25762722)
- GW 4869 inhibits the reaction [Thapsigargin affects the splicing of BCL2L1 mRNA] (PMID 25762722)
- PLA2G6 mutant form inhibits the reaction [Thapsigargin affects the splicing of BCL2L1 mRNA] (PMID 25762722)
- Thapsigargin inhibits the reaction [LIF protein results in increased activity of CAMK4 protein] (PMID 11073891)
- Thapsigargin promotes the reaction [cadmium acetate results in increased expression of CAPN1 protein] (PMID 28347754)
- 1-Deoxynojirimycin inhibits the reaction [Thapsigargin results in increased activity of CASP3 protein] (PMID 19028522)
- Thapsigargin inhibits the reaction [Spermine binds to and results in increased activity of CASR protein] (PMID 11071898)
- Thapsigargin inhibits the reaction [Sincalide results in increased phosphorylation of CRK protein] (PMID 16187300)
- 1-Deoxynojirimycin inhibits the reaction [Thapsigargin results in increased expression of DDIT3 protein] (PMID 19028522)
- 4-phenylbutyric acid inhibits the reaction [Thapsigargin results in increased expression of DDIT3 protein] (PMID 28844859)
- GW 506033X inhibits the reaction [Thapsigargin results in increased expression of DDIT3 mRNA] (PMID 32574669)
- salubrinal promotes the reaction [Thapsigargin results in increased expression of DDIT3 protein] (PMID 28844859)
- Thapsigargin results in increased expression of and affects the localization of DDIT3 protein (PMID 24668805)
- EIF2AK3 gene mutant form inhibits the reaction [Thapsigargin results in increased phosphorylation of EIF2S1 protein] (PMID 16324875)
- shikonin inhibits the reaction [Thapsigargin results in increased phosphorylation of EIF2AK3 protein] (PMID 35028790)
- Thapsigargin inhibits the reaction [dapagliflozin inhibits the reaction [IL1B protein results in increased expression of EIF2AK3 mRNA]] (PMID 37741535)
- salubrinal inhibits the reaction [Thapsigargin results in increased expression of EIF2S1 mRNA] (PMID 28844859)
- shikonin inhibits the reaction [Thapsigargin results in increased phosphorylation of EIF2S1 protein] (PMID 35028790)
- 4-phenylbutyric acid inhibits the reaction [Thapsigargin results in decreased expression of HGF mRNA] (PMID 28844859)
- salubrinal inhibits the reaction [Thapsigargin results in decreased expression of HGF mRNA] (PMID 28844859)
- salubrinal inhibits the reaction [Thapsigargin results in decreased expression of HGF protein] (PMID 28844859)
- 4-phenylbutyric acid inhibits the reaction [Thapsigargin results in increased expression of HSPA5 mRNA] (PMID 28844859)
- 4-phenylbutyric acid inhibits the reaction [Thapsigargin results in increased expression of HSPA5 protein] (PMID 28844859)
- Dactinomycin inhibits the reaction [Thapsigargin results in increased expression of HSPA5 mRNA] (PMID 17915553)
- Dactinomycin inhibits the reaction [Thapsigargin results in increased expression of HSPA5 protein] (PMID 17915553)
- GW 506033X inhibits the reaction [Thapsigargin results in increased expression of HSPA5 mRNA] (PMID 32574669)
- Thapsigargin inhibits the reaction [dapagliflozin inhibits the reaction [IL1B protein results in decreased expression of SIRT1 mRNA]] (PMID 37741535)
- Thapsigargin inhibits the reaction [dapagliflozin inhibits the reaction [IL1B protein results in increased expression of MMP13 protein]] (PMID 37741535)
- Thapsigargin inhibits the reaction [IL6 protein results in increased phosphorylation of STAT3 protein] (PMID 19285962)
- [Quercetin co-treated with Thapsigargin] results in increased secretion of INS1 protein (PMID 23530660)
- Thapsigargin affects the localization of [LAMP1 protein co-treated with MAP1LC3B protein] (PMID 28347754)
- Thapsigargin promotes the reaction [cadmium acetate affects the localization of [LAMP1 protein co-treated with MAP1LC3B protein]] (PMID 28347754)
- Thapsigargin affects the localization of [RAB7A protein co-treated with MAP1LC3B protein] (PMID 28347754)
- Thapsigargin promotes the reaction [cadmium acetate affects the localization of [RAB7A protein co-treated with MAP1LC3B protein]] (PMID 28347754)
- 4-amino-5-(4-methylphenyl)-7-(tert-butyl)pyrazolo(3,4-d)pyrimidine inhibits the reaction [Thapsigargin results in increased phosphorylation of MAPK1 protein] (PMID 11914123)
- Egtazic Acid inhibits the reaction [Thapsigargin results in increased activity of MAPK1 protein] (PMID 11914123)
- Thapsigargin results in increased activity of and results in increased phosphorylation of MAPK1 protein (PMID 11914123)
- 4-amino-5-(4-methylphenyl)-7-(tert-butyl)pyrazolo(3,4-d)pyrimidine inhibits the reaction [Thapsigargin results in increased phosphorylation of MAPK3 protein] (PMID 11914123)
- Egtazic Acid inhibits the reaction [Thapsigargin results in increased activity of MAPK3 protein] (PMID 11914123)
- Thapsigargin results in increased activity of and results in increased phosphorylation of MAPK3 protein (PMID 11914123)
- GW 506033X inhibits the reaction [Thapsigargin results in increased phosphorylation of MAPK8 protein] (PMID 32574669)
- [Thapsigargin results in increased transport of Calcium] which results in increased secretion of OXT protein (PMID 22028774)
- PLA2G6 protein affects the susceptibility to Thapsigargin (PMID 17885217)
- UCN protein inhibits the reaction [Thapsigargin results in increased activity of PLA2G6 protein] (PMID 17885217)
- Thapsigargin promotes the reaction [SELENOT protein affects the abundance of Calcium] (PMID 18198219)
- Tetradecanoylphorbol Acetate inhibits the reaction [Thapsigargin results in increased expression of SLC8A1 mRNA] (PMID 19244478)
- Thapsigargin promotes the reaction [SREBF1 protein binds to TGFB1 promoter] (PMID 25398788)
- Cyclosporine inhibits the reaction [Thapsigargin results in increased expression of TRPC3 mRNA] (PMID 19244478)
- TRPC3 protein promotes the reaction [Thapsigargin results in increased transport of Calcium] (PMID 15672411)
- 2-aminoethyl diphenylborinate inhibits the reaction [Thapsigargin promotes the reaction [TRPC6 protein results in increased uptake of Calcium]] (PMID 11535132)
- Thapsigargin promotes the reaction [TRPC6 protein results in increased uptake of Calcium] (PMID 11535132)
- astressin inhibits the reaction [UCN protein inhibits the reaction [Thapsigargin results in increased uptake of Calcium]] (PMID 17885217)
- astressin inhibits the reaction [UCN protein inhibits the reaction [Thapsigargin results in increased uptake of Manganese]] (PMID 17885217)
- UCN protein inhibits the reaction [Thapsigargin results in increased uptake of Calcium] (PMID 17885217)
- UCN protein inhibits the reaction [Thapsigargin results in increased uptake of Manganese] (PMID 17885217)
- 4-phenylbutyric acid inhibits the reaction [Thapsigargin results in increased expression of VEGFA mRNA] (PMID 28844859)
- 4-phenylbutyric acid inhibits the reaction [Thapsigargin results in increased expression of VEGFA protein] (PMID 28844859)
- salubrinal promotes the reaction [Thapsigargin results in increased expression of VEGFA mRNA] (PMID 28844859)

Effects on cell and tissue processes:
- GCG protein modified form inhibits the reaction [Thapsigargin results in increased apoptotic process], in Insulin-Secreting Cells, Cell Line, Tumor (PMID 18669601)
- [Thapsigargin co-treated with dapagliflozin] inhibits the reaction [IL1B protein results in increased apoptotic process], in Chondrocytes, Cells, Cultured (PMID 37741535)
- Thapsigargin inhibits the reaction [dapagliflozin inhibits the reaction [IL1B protein results in increased apoptotic process]], in Chondrocytes, Cells, Cultured (PMID 37741535)
- Thapsigargin results in increased apoptotic process, in PC12 Cells (PMID 15488331, 16338971, 18477628)
- Thapsigargin results in increased apoptotic process, in Aorta, Thoracic, Myocytes, Smooth Muscle, Cells, Cultured (PMID 10946849)
- Thapsigargin results in increased apoptotic process, in Insulin-Secreting Cells, Cell Line, Tumor (PMID 18669601)
- Thapsigargin affects ATP metabolic process, in Insulin-Secreting Cells, Cell Line, Tumor (PMID 35544339)
- [Thapsigargin affects ATP metabolic process] which results in decreased abundance of Adenosine Triphosphate, in Insulin-Secreting Cells, Cell Line, Tumor (PMID 35544339)
- Thapsigargin promotes the reaction [cadmium acetate results in decreased autophagosome maturation], in Kidney Tubules, Proximal, Cells, Cultured (PMID 28347754)
- Thapsigargin results in decreased autophagosome maturation, in Kidney Tubules, Proximal, Cells, Cultured (PMID 28347754)
- Thapsigargin affects calcium ion homeostasis, in Pancreas, Cell Line (PMID 23530660)
- Thapsigargin affects calcium ion homeostasis, in Kidney Tubules, Proximal, Cells, Cultured (PMID 28347754)
- Thapsigargin affects calcium ion homeostasis, in Skull, Osteoblasts, Cells, Cultured (PMID 29883672)
- Thapsigargin affects calcium ion homeostasis, in Pancreatic Stellate Cells, Cells, Cultured (PMID 30243730)
- Thapsigargin affects the reaction [Dimethoate affects calcium ion homeostasis], in Pancreatic Stellate Cells, Cells, Cultured (PMID 30243730)
- [Thapsigargin co-treated with Quercetin] affects calcium ion homeostasis, in Pancreas, Cell Line (PMID 23530660)
- Thapsigargin inhibits the reaction [2,2',4,5'-tetrabromodiphenyl ether affects calcium ion homeostasis], in Cerebral Cortex, Microsomes (PMID 30056177)
- Thapsigargin inhibits the reaction [bioallethrin affects calcium ion homeostasis], in Cerebral Cortex, Microsomes (PMID 30056177)
- Thapsigargin inhibits the reaction [Chlorpyrifos affects calcium ion homeostasis], in Cerebral Cortex, Microsomes (PMID 30056177)
- Thapsigargin inhibits the reaction [cypermethrin affects calcium ion homeostasis], in Cerebral Cortex, Microsomes (PMID 30056177)
- Thapsigargin inhibits the reaction [Permethrin affects calcium ion homeostasis], in Cerebral Cortex, Microsomes (PMID 30056177)
- Thapsigargin promotes the reaction [6-OH-BDE-47 affects calcium ion homeostasis], in Cerebral Cortex, Microsomes (PMID 30056177)
- Thapsigargin promotes the reaction [cadmium acetate affects calcium ion homeostasis], in Kidney Tubules, Proximal, Cells, Cultured (PMID 28347754)
- Thapsigargin promotes the reaction [perfluorooctane sulfonic acid affects calcium ion homeostasis], in Cerebral Cortex, Microsomes (PMID 30056177)
- PLA2G6 mutant form inhibits the reaction [Thapsigargin results in increased cell death], in Pancreas, Cell Line, Tumor (PMID 25762722)
- Thapsigargin results in increased cell death, in Pancreas, Cell Line, Tumor (PMID 25762722)
- Thapsigargin results in decreased cell growth, in Pancreatic Stellate Cells, Cells, Cultured (PMID 30243730)
- Guanabenz inhibits the reaction [Thapsigargin results in decreased cell population proliferation], in Myocytes, Cardiac, Cells, Cultured (PMID 24892553)
- Thapsigargin results in decreased cell population proliferation, in Myocytes, Cardiac, Cells, Cultured (PMID 24892553)
- bastadin 12 inhibits the reaction [Thapsigargin affects cellular calcium ion homeostasis], in Cerebellum, Neurons, Cells, Cultured, Intracellular Space (PMID 25371527)
- bastadin 12 promotes the reaction [Ryanodine inhibits the reaction [Thapsigargin affects cellular calcium ion homeostasis]], in Cerebellum, Neurons, Cells, Cultured, Intracellular Space (PMID 25371527)
- Ryanodine inhibits the reaction [Thapsigargin affects cellular calcium ion homeostasis], in Cerebellum, Neurons, Cells, Cultured, Intracellular Space (PMID 25371527)
- Ryanodine promotes the reaction [bastadin 12 inhibits the reaction [Thapsigargin affects cellular calcium ion homeostasis]], in Cerebellum, Neurons, Cells, Cultured, Intracellular Space (PMID 25371527)
- Thapsigargin affects cellular calcium ion homeostasis, in Cerebellum, Neurons, Cells, Cultured, Intracellular Space (PMID 25371527)
- Thapsigargin affects cellular calcium ion homeostasis, in Hepatocytes, Cells, Cultured (PMID 11914123)
- Thapsigargin inhibits the reaction [raiser affects cellular calcium ion homeostasis], in Testis, Sertoli Cells, Cells, Cultured (PMID 29248592)
- Thapsigargin results in decreased cellular metabolic process, in Insulin-Secreting Cells, Cell Line, Tumor (PMID 35544339)
- GW 506033X inhibits the reaction [Thapsigargin results in increased cellular response to DNA damage stimulus], in PC12 Cells (PMID 32574669)
- Thapsigargin results in increased cellular response to DNA damage stimulus, in PC12 Cells (PMID 32574669)
- Thapsigargin results in increased chemical synaptic transmission, in CA1 Region, Hippocampal, Neurons (PMID 15857686)
- Diethylhexyl Phthalate inhibits the reaction [[Thapsigargin affects endoplasmic reticulum calcium ion homeostasis] which results in increased export of Calcium], in Pancreas, Cell Line, Tumor, Intracellular Space (PMID 25418486)
- Thapsigargin affects endoplasmic reticulum calcium ion homeostasis, in Pancreas, Cell Line, Tumor, Intracellular Space (PMID 25418486)
- [Thapsigargin affects endoplasmic reticulum calcium ion homeostasis] which results in increased export of Calcium, in Pancreas, Cell Line, Tumor, Intracellular Space (PMID 25418486)
- Thapsigargin inhibits the reaction [dapagliflozin inhibits the reaction [IL1B protein results in increased endoplasmic reticulum disassembly]], in Chondrocytes, Cells, Cultured, Endoplasmic Reticulum (PMID 37741535)
- Thapsigargin results in increased endoplasmic reticulum unfolded protein response, in Liver, Cell Line, Tumor (PMID 23123503)
- Thapsigargin results in increased endoplasmic reticulum unfolded protein response, in Hepatocytes, Cells, Cultured (PMID 23123503)
- Thapsigargin results in increased mast cell degranulation, in Blood, Cell Line (PMID 27018130)
- Thapsigargin affects monoatomic ion transport, in Salivary Glands, Acinar Cells (PMID 7691410)
- Thapsigargin results in increased monoatomic ion transport, in Stomach, Enterochromaffin-like Cells, Cells, Cultured (PMID 11788349)
- Thapsigargin inhibits the reaction [bisphenol A results in increased positive regulation of calcium ion import across plasma membrane], in Testis (PMID 29476780)
- Thapsigargin inhibits the reaction [Silicon Dioxide results in increased positive regulation of cytosolic calcium ion concentration], in Pulmonary Artery, Myocytes, Smooth Muscle, Cells, Cultured (PMID 27939335)
- Thapsigargin results in increased positive regulation of cytosolic calcium ion concentration, in Neurons, Cells, Cultured (PMID 26769196)
- shikonin inhibits the reaction [Thapsigargin results in increased positive regulation of neuron apoptotic process], in Cerebral Cortex, Neurons (PMID 35028790)
- Thapsigargin results in increased positive regulation of neuron apoptotic process, in Cerebral Cortex, Neurons (PMID 35028790)
- shikonin inhibits the reaction [Thapsigargin results in increased positive regulation of response to endoplasmic reticulum stress], in Cerebral Cortex, Neurons (PMID 35028790)
- Thapsigargin results in increased positive regulation of response to endoplasmic reticulum stress, in Cerebral Cortex, Neurons (PMID 35028790)
- 1-(2-(3-(4-methoxyphenyl)propoxy)-4-methoxyphenylethyl)-1H-imidazole inhibits the reaction [Thapsigargin results in increased positive regulation of store-operated calcium channel activity], in Basophils, Cell Line, Tumor (PMID 19467708)
- 2-aminoethoxydiphenyl borate inhibits the reaction [Thapsigargin results in increased positive regulation of store-operated calcium channel activity], in Basophils, Cell Line, Tumor (PMID 19467708)
- ebselen promotes the reaction [Thapsigargin results in increased positive regulation of store-operated calcium channel activity], in Basophils, Cell Line, Tumor (PMID 19467708)
- manganese(III)-tetrakis(4-benzoic acid)porphyrin inhibits the reaction [Thapsigargin results in increased positive regulation of store-operated calcium channel activity], in Basophils, Cell Line, Tumor (PMID 19467708)
- Thapsigargin results in increased positive regulation of store-operated calcium channel activity, in Basophils, Cell Line, Tumor (PMID 19467708)
- Wortmannin promotes the reaction [Thapsigargin results in increased positive regulation of store-operated calcium channel activity], in Basophils, Cell Line, Tumor (PMID 19467708)
- [Verapamil co-treated with Thapsigargin] inhibits the reaction [cirazoline results in increased positive regulation of vasoconstriction], in Tail, Arteries (PMID 11964372)
- Thapsigargin promotes the reaction [cadmium acetate results in increased reactive oxygen species biosynthetic process], in Kidney Tubules, Proximal, Cells, Cultured (PMID 28347754)
- Thapsigargin results in increased reactive oxygen species biosynthetic process, in Kidney Tubules, Proximal, Cells, Cultured (PMID 28347754)
- Thapsigargin affects reactive oxygen species metabolic process, in Insulin-Secreting Cells, Cell Line, Tumor, Mitochondria (PMID 35544339)
- [Thapsigargin affects reactive oxygen species metabolic process] which results in increased abundance of Superoxides, in Insulin-Secreting Cells, Cell Line, Tumor, Mitochondria (PMID 35544339)
- [Verapamil co-treated with Thapsigargin] inhibits the reaction [cirazoline affects regulation of cytosolic calcium ion concentration], in Tail, Arteries (PMID 11964372)
- Thapsigargin affects superoxide anion generation, in Insulin-Secreting Cells, Cell Line, Tumor, Mitochondria (PMID 35544339)
- [Thapsigargin affects superoxide anion generation] which results in increased abundance of Superoxides, in Insulin-Secreting Cells, Cell Line, Tumor, Mitochondria (PMID 35544339)
- Thapsigargin affects synaptic transmission, glycinergic, in Spinal Cord, Neurons, Cells, Cultured (PMID 30439410)
- Calcium inhibits the reaction [Thapsigargin results in decreased vasoconstriction], in Aorta (PMID 23177664)
- Calcium inhibits the reaction [Thapsigargin results in decreased vasoconstriction], in Venae Cavae (PMID 23177664)
- Thapsigargin results in decreased vasoconstriction, in Aorta (PMID 23177664)
- Thapsigargin results in decreased vasoconstriction, in Venae Cavae (PMID 23177664)
